Reaction: H(+) (MNXM1) + 5-Phospho-terminated-DNAs (MNXM488482) + 3-terminal-unsaturated-sugars (MNXM728825) = DNA-containing-abasic-Sites (MNXM738921)
Mass and charge balanced.
Compounds:
- H(+) (MNXM1; mnx:PROTON), H, charge 1, SMILES [H+]
- 5-Phospho-terminated-DNAs (MNXM488482; seedM:cpd22159), C5H7O9P2*2, charge -3, SMILES [*]OP(=O)([O-])O[C@H]1C[C@H]([*])O[C@@H]1COP(=O)([O-])[O-]
- 3-terminal-unsaturated-sugars (MNXM728825; seedM:cpd22083), C10H14O11P2*2, charge -2, SMILES [*]OP(=O)([O-])OC[C@H]1O[C@@H]([*])C[C@@H]1OP(=O)([O-])OC[C@H](O)/C=C/C=O
- DNA-containing-abasic-Sites (MNXM738921; seedM:cpd26908), C15H22O20P4*4, charge -4, SMILES [*]OP(=O)([O-])OC[C@H]1O[C@@H]([*])C[C@@H]1OP(=O)([O-])OC[C@H]1O[C@@H](O)C[C@@H]1OP(=O)([O-])OC[C@H]1O[C@@H]([*])C[C@@H]1OP(=O)([O-])O[*]

The same reaction in each source database:
- ModelSEED: DNA-containing-abasic-Sites = H+ + 3-terminal-unsaturated-sugars + 5-Phospho-terminated-DNAs

Names: DNA-(apurinic or apyrimidinic site) lyase
EC numbers: 4.2.99.18 (DNA-(apurinic or apyrimidinic site) lyase)
Source identifiers: ModelSEED rxn41095
MetaNetX MNXR183855
